MNXR163500: 12-hydroxyjasmonoyl-L-amino acid 12-hydroxylase

Reaction: [Reduced NADPH---hemoprotein reductase] + O2 + 12-Hydroxyjasmonoyl-L-amino acid = [Oxidized NADPH---hemoprotein reductase] + 12-Oxojasmonoyl-L-amino acid + 2 H2O
Not balanced or not checked.
Compounds:
- [Reduced NADPH---hemoprotein reductase] (MNXM728239; keggC:C03024)
- O2 (MNXM735438; chebi:15379), O2, charge 0, SMILES O=O
- 12-Hydroxyjasmonoyl-L-amino acid (MNXM743688; keggC:C21696), C14H20NO5*, charge 0, SMILES [*][C@H](NC(=O)C[C@H]1CCC(=O)[C@@H]1C/C=C\CCO)C(=O)O
- [Oxidized NADPH---hemoprotein reductase] (MNXM729103; keggC:C03161)
- 12-Oxojasmonoyl-L-amino acid (MNXM743690; keggC:C21699), C14H18NO5*, charge 0, SMILES [*][C@H](NC(=O)C[C@H]1CCC(=O)[C@@H]1C/C=C\CC=O)C(=O)O
- H2O (WATER; mnx:WATER), H2O, charge 0, SMILES [H]O[H]
EC numbers: 1.14.14.49 (12-hydroxyjasmonoyl-L-amino acid 12-hydroxylase)

The same reaction in each source database:
- KEGG R11808: 12-Hydroxyjasmonoyl-L-amino acid + [Reduced NADPH---hemoprotein reductase] + Oxygen <=> 12-Oxojasmonoyl-L-amino acid + [Oxidized NADPH---hemoprotein reductase] + 2 H2O
